A compound

Properties:
  Formula: CH2BrCl
  Exact mass: 127.9028
  Mol weight: 129.38

Reactions:
  this compound + H2O <=> Formaldehyde + Bromide + Cl- + 2 H+ (R03523, EC 3.8.1.5)

Name of this compound: Bromochloromethane
KEGG compound C02661
Also called: Methylene chlorobromide

Cross-references:
  CAS: 74-97-5
  PubChem: 5634
  ChEBI: 17194
  NIKKAJI: J2.384A
